RHOT1 (ras homolog gene family, member T1)
Signalling relations curated in SPIKE. Organism: Homo sapiens.

Interacts with: TRAK1 (IP) [PMID 16630562]; KIF5C [PMID 19135897]